Pathway figure: Signaling Pathway and Dysregulation of PD1 and its Ligands in Lymphoid Malignancies
Paper: Signaling Pathway and Dysregulation of PD1 and its Ligands in Lymphoid Malignancies. Yi Xia, et al. Biochim Biophys Acta. ;1865(1):58-71. PMC4733614, F3
Automatic matches of the figure's words to Homo sapiens gene names (unchecked): POLI, STAT3, GC, BCR, CD34, FH

Caption: A (a) PD-1 is highly expressed on naïve B cells. In T cell–independent humoral immunity, activation of PD-1 signaling inhibits the B cell receptor response and therefore suppresses B1 cell expansion and subsequent long-lived IgG production. (b) In sharp contrast with the innate-like response, PD-1 signaling acts as a promoter, at least partially, for T cell–dependent humoral immunity. Both follicular helper T (TFH) and follicular regulatory T (TFR) cells express PD-1. TFH cells, with a phenotype of CXCR5+PD-1hiFoxp3−, are specialized for helping germinal center (GC) reaction, whereas TFR cells, displaying CXCR5+PD-1hiFoxp3+, potently inhibit TFH cell function. In the proliferation center, the ligation of PD-1 with PD-Ls expressed on B cells profoundly reduces the abundance of TFR cells and increases the level of IL-21 produced by TFH cells, leading to an enhanced GC reaction and the formation of long-lived plasma cells and memory cells. (B) However, a specific B cell subset that highly expresses PD-L1 can suppress TFH cell function in a PD-L1–dependent manner. PD-L1high B cells restrict CD4+ T cell differentiation to TFH cells by upregulating STAT5 and synchronous inhibition of Akt and STAT3 and therefore downregulate the GC reaction and reduce T cell–dependent humoral immunity.
